smf
Escherichia coli K-12 MG1655, RegulonDB 14.5

Location: 3432436-3433560, reverse strand
Promoter sequences: the transcription start is the capital letter

Genes in order:
1. smf (b4473): protein Smf

Transcription units:
- smf, from promoter smfp, start -126 from smf, sequence tttagcaactttgcgaagccgctcgtccggaatatgtaacacttgcaaaactgacataaaTctccagagatgtgttcagga. Strong evidence, PMID 15716138, 8432722.
